LINC core complex

Organism: Homo sapiens

Subunits
Protein lin-37 homolog (LIN37, UniProt Q96GY3)
Protein lin-52 homolog (LIN52, UniProt Q52LA3)
Protein lin-54 homolog (LIN54, UniProt Q6MZP7). Component of the DREAM complex, a multiprotein complex that can both act as a transcription activator or repressor depending on the context. In G0 phase, the complex binds to more than 800 promoters and is required for repression of E2F target genes. In S phase, the complex selectively binds to the promoters of G2/M genes whose products are required for mitosis and participates in their cell cycle dependent activation. In the complex, acts as a DNA-binding protein that binds the promoter of CDK1 in a sequence-specific manner.
Protein lin-9 homolog (LIN9, UniProt Q5TKA1). Acts as a tumor suppressor. Inhibits DNA synthesis. Its ability to inhibit oncogenic transformation is mediated through its association with RB1. Plays a role in the expression of genes required for the G1/S transition.
Histone-binding protein RBBP4 (RBBP4, UniProt Q09028). Core histone-binding subunit that may target chromatin assembly factors, chromatin remodeling factors and histone deacetylases to their histone substrates in a manner that is regulated by nucleosomal DNA. Component of several complexes which regulate chromatin metabolism. These include the chromatin assembly factor 1 (CAF-1) complex, which is required for chromatin assembly following DNA replication and DNA repair; the core histone deacetylase (HDAC) complex, which promotes histone deacetylation and consequent transcriptional repression; the nucleosome remodeling and histone deacetylase complex (the NuRD complex), which promotes transcriptional repression by histone deacetylation and nucleosome remodeling; the PRC2/EED-EZH2 complex, which promotes repression of homeotic genes during development; and the NURF (nucleosome remodeling factor) complex.